IMPA2, inositol(myo)-1(or 4)-monophosphatase 2 (Homo sapiens)
============================================================

Lipid-related gene in the LIPID MAPS Proteome Database (LMP002713). Gene ID 3613. UniProt O14732.

Synonyms: -
Map Location: 18p11.2
EC Number: 3.1.3.25
Summary: This locus encodes an inositol monophosphatase. The encoded protein catalyzes the dephosphoylration of inositol monophosphate and plays an important role in phosphatidylinositol signaling. This locus may be associated with susceptibility to bipolar disorder. [provided by RefSeq, Jan 2011]
Biophysicochemical Properties: Kinetic parameters: KM=5 mM for myo-inositol 1-monophosphate ; pH dependence: Optimum pH is 7.5-8.0. ;
Catalytic Activity: Myo-inositol phosphate + H(2)O = myo-inositol + phosphate.
Cofactor: Name=Mg(2+); Xref=ChEBI
Enzyme Regulation: Inhibited by high Li(+) and restricted Mg(2+) concentrations. {ECO
Function: Can use myo-inositol monophosphates, scylloinositol 1,4- diphosphate, glucose-1-phosphate, beta-glycerophosphate, and 2'- AMP as substrates. Has been implicated as the pharmacological target for lithium Li(+) action in brain.
Induction: Repressed by Li(+).
Pathway: Polyol metabolism; myo-inositol biosynthesis; myo- inositol from D-glucose 6-phosphate: step 2/2.
Similarity: Belongs to the inositol monophosphatase family.
Subunit: Homodimer.
KEGG pathways: Inositol phosphate metabolism
BioCyc pathways: D-myo-inositol (1,4,5)-trisphosphate degradation
Reactome pathways: Synthesis of IP2, IP, and Ins in the cytosol
GO function: inositol monophosphate 1-phosphatase activity (IDA); inositol monophosphate 3-phosphatase activity (IEA); inositol monophosphate 4-phosphatase activity (IEA); metal ion binding (IEA); protein homodimerization activity (IDA)
GO process: inositol biosynthetic process (IEA); inositol phosphate dephosphorylation (IDA); inositol phosphate metabolic process (TAS); phosphate-containing compound metabolic process (TAS); phosphatidylinositol phosphorylation (IEA); signal transduction (TAS); small molecule metabolic process (TAS)
GO component: cytoplasm (IDA); cytosol (TAS)
Domains: Inositol monophosphatase, Lithium-sensitive; Inositol monophosphatase, conserved site; Inositol monophosphatase, metal-binding site; Inositol_monophosphatase